Reaction: NADH (MNXM10) + ubiquinone-8 (MNXM1368798) + H(+) (MNXM1) = ubiquinol-8 (MNXM191) + NAD(+) (MNXM8)
Mass and charge balanced.
Compounds:
- NADH (MNXM10; chebi:57945), C21H27N7O14P2, charge -2, SMILES NC(=O)C1=CN([C@@H]2O[C@H](COP(=O)([O-])OP(=O)([O-])OC[C@H]3O[C@@H](N4C=NC5=C4N=CN=C5N)[C@H](O)[C@@H]3O)[C@@H](O)[C@H]2O)C=CC1
- ubiquinone-8 (MNXM1368798; chebi:61683), C49H74O4, charge 0, SMILES COC1=C(OC)C(=O)C(C/C=C(\C)CC/C=C(\C)CC/C=C(\C)CC/C=C(\C)CC/C=C(\C)CC/C=C(\C)CC/C=C(\C)CCC=C(C)C)=C(C)C1=O
- H(+) (MNXM1; mnx:PROTON), H, charge 1, SMILES [H+]
- ubiquinol-8 (MNXM191; chebi:61682), C49H76O4, charge 0, SMILES COC1=C(O)C(C)=C(C/C=C(\C)CC/C=C(\C)CC/C=C(\C)CC/C=C(\C)CC/C=C(\C)CC/C=C(\C)CC/C=C(\C)CCC=C(C)C)C(O)=C1OC
- NAD(+) (MNXM8; chebi:57540), C21H26N7O14P2, charge -1, SMILES NC(=O)C1=CC=C[N+]([C@@H]2O[C@H](COP(=O)([O-])OP(=O)([O-])OC[C@H]3O[C@@H](N4C=NC5=C4N=CN=C5N)[C@H](O)[C@@H]3O)[C@@H](O)[C@H]2O)=C1

The same reaction in each source database:
- BiGG: Nicotinamide adenine dinucleotide + Ubiquinol-8 = H+ + Nicotinamide adenine dinucleotide - reduced + Ubiquinone-8
- Rhea: ubiquinone-8 + NADH + H(+) = ubiquinol-8 + NAD(+)
- ModelSEED: NADH + H+ + Ubiquinone-8 = NAD + Ubiquinol-8
- ModelSEED: NADH + H+ + Ubiquinone-8 = NAD + ubiquinol(8)
- VMH: h + Nicotinamide adenine dinucleotide - reduced + Ubiquinone-8 => Nicotinamide adenine dinucleotide + Ubiquinol-8

Names: NADH dehydrogenase (ubiquinone-8 ); NADH:ubiquinone oxidoreductase Complex I; dihydronicotinamide adenine dinucleotide-coenzyme Q reductase; DPNH-coenzyme Q reductase; DPNH-ubiquinone reductase; DT-diaphorase; NAD(P)H dehydrogenase; NAD(P)H dehydrogenase (quinone); NAD(P)H menadione reductase; NAD(P)H-quinone dehydrogenase; NAD(P)H-quinone oxidoreductase; NAD(P)H2 dehydrogenase (quinone); NAD(P)H: (quinone-acceptor)oxidoreductase; NAD(P)H: menadione oxidoreductase; NAD(P)H:(quinone-acceptor) oxidoreductase; NAD(P)H:quinone oxidoreductase; NADH coenzyme Q1 reductase; NADH dehydrogenase (Menaquinone 7 & 2 protons); NADH dehydrogenase (ubiquinone); NADH-CoQ oxidoreductase; NADH-CoQ reductase; NADH-DEHYDROG-A-RXN.c.metaexp.CPD-9956_UBIQUINONE-8; NADH-Q6 oxidoreductase; NADH-coenzyme Q oxidoreductase; NADH-coenzyme Q reductase; NADH-menadione reductase; NADH-ubiquinone oxidoreductase; NADH-ubiquinone reductase; NADH-ubiquinone-1 reductase; NADH2 dehydrogenase (ubiquinone); NADH:ubiquinone oxidoreductase; NADH:ubiquinone oxidoreductase complex; NADH:ubiquinone reductase (H+-translocating); NQO1; QR1; coenzyme Q reductase; complex 1 dehydrogenase; complex I (NADH:Q1 oxidoreductase); complex I (electron transport chain); complex I (electron transport)
EC numbers: 1.6.5.2 (NAD(P)H dehydrogenase (quinone)); 1.6.5.3 (Transferred entry: 7.1.1.2); 1.6.5.9 (NADH:ubiquinone reductase (non-electrogenic))
Source identifiers: BiGG NADH5, BiGG NADHOR, Rhea 29107, ModelSEED rxn08975, ModelSEED rxn20249, ModelSEED rxn36776, ModelSEED rxn36919, ModelSEED rxn37604, ModelSEED rxn37605, ModelSEED rxn37606, ModelSEED rxn37608, ModelSEED rxn37813, ModelSEED rxn38177, ModelSEED rxn38179, VMH NADH5
MetaNetX MNXR101872
